Amyloid-beta protein 40 complex
Organism: Homo sapiens
Complex Portal accession: CPX-1069
Also called: beta-amyloid protein 40 homodimer; beta-amyloid protein 40 complex; beta-amyloid-40 complex; beta amyloid protein 40 complex; amyloid-beta-40 complex; amyloid beta protein 40 complex; amyloid-beta protein 40 homodimer; amyloid-beta-40 homodimer; amyloid beta protein 40 homodimer; beta-amyloid-40 homodimer; beta amyloid protein 40 homodimer; Abeta protein 40 complex
Assembly: Homodimer

Protein complex involved in modulation of signaling and synaptic function in the brain, predominantly in the cerebral cortex and hippocampus. May have a role in depressing synaptic activity thus preventing excitotoxicity. Influences synaptic plasticity through various receptors, including NMDAR, mGluR and alpha7 nicotinic acetylcholine receptors (CPX-236). Mediates dendritic spine loss leading to decreased synapse density, inhibition of long-term potentiation (LTP), enhancement of long-term depression (LTD), excessive calcium influx and mitochondrial impairment. May affect metal ion homeostasis by celating synaptic copper, zinc or iron ions. Mostly found in the extracellular space with a small proportion occurring as membrane-bound species. Dimers and oligomers of soluble amyloid-beta peptides are the main pathogenic species linked to Alzheimer's disease. Insoluble fibrils and plaques form during the latter stages of the disease. Chaperones, such as alphaB-crystallins or clusterin (P10909), bind to misfolded oligomeric species and form long-lived complexes, thereby preventing both their further growth into fibrils and their dissociation into synaptotoxic dimers. Amyloid-beta peptide may act as transcription factor for its own precursor protein APP and its cleavage enzyme BACE1 (P56817) initiating a positive feedback mechanism that ultimately leads to amyloidogenesis and Alzheimer's disease.

Properties: Amyloid-beta protein 40 dimers are the smallest synaptotoxic species of the amyloid beta A4 protein and are inherently less thermodynamically stable than their oligomeric forms. Form anti-parallel beta-sheets.

Gene Ontology: extracellular space (GO:0005615); plasma membrane (GO:0005886); negative regulation of dendritic spine maintenance (GO:1902951); positive regulation of long-term synaptic depression (GO:1900454); negative regulation of long-term synaptic potentiation (GO:1900272); amyloid-beta complex (GO:0106003); metal ion binding (GO:0046872)

Components:
- APP processed chain (Amyloid-beta precursor protein, UniProt P05067-PRO_0000000093), 2 copies

Disease: Alzheimers disease [MONDO:0004975]: a progressive, neurodegenerative disease characterized by loss of function and death of nerve cells in several areas of the brain leading to loss of cognitive function such as memory and language, starting in late middle age or in old age. Marked histologically by the degeneration of brain neurons especially in the cerebral cortex and by the presence of neurofibrillary tangles and plaques containing beta-amyloid.
PDB structures: 2mgt
Evidence: physical interaction evidence used in manual assertion (ECO:0000353); intact:EBI-5276412
References: PMID 26719327, PMID 26898943, PMID 18568035, PMID 23106396, PMID 22036569, PMID 28197076